BCAT2: innate immunity interactions
Curated in InnateDB. Organism: Homo sapiens.

APP physically associates with BCAT2 (physical association). protein array, PMID 21832049